Regulator: TFAM (transcription factor A, mitochondrial)
Species: Homo sapiens
Database: CollecTRI2
Regulator class: DNA-binding transcription factor
Content: signed links from curated resources and from text mining of abstracts (ExTRI2); counts in brackets are statements of an increase or a decrease

Activated targets (40):
- PPIB (peptidylprolyl isomerase B): ExTRI2; PMID 26137159
- SQSTM1 (sequestosome 1): ExTRI2 (2 up, 0 down); PMID 37132450
- IFNA1 (interferon alpha 1): ExTRI2; PMID 27280778
- UCP2 (uncoupling protein 2): ExTRI2; PMID 28969026
- CAV1 (caveolin 1): ExTRI2; PMID 22129993
- MAP1LC3A (microtubule associated protein 1 light chain 3 alpha): ExTRI2; PMID 32093281
- CASQ1 (calsequestrin 1): ExTRI2; PMID 18945718
- TNF (tumor necrosis factor): ExTRI2 (4 up, 0 down); PMID 23951313, 29678518
- CPOX (coproporphyrinogen oxidase): ExTRI2; PMID 32829603
- ATG101 (autophagy related 101): ExTRI2; PMID 37132450
- CS (citrate synthase): ExTRI2; PMID 31088855
- COX8A (cytochrome c oxidase subunit 8A): ExTRI2 (3 up, 0 down); PMID 26182383, 23645454, 22729863
- IFNB1 (interferon beta 1): ExTRI2 (2 up, 0 down); PMID 31495880
- UCP1 (uncoupling protein 1): ExTRI2, GEREDB (2 up, 0 down); PMID 17397829
- CASQ2 (calsequestrin 2): ExTRI2; PMID 15757973
- EPO (erythropoietin): ExTRI2; PMID 27068470
- ALPP (alkaline phosphatase, placental): ExTRI2; PMID 20399290
- CDH1 (cadherin 1): ExTRI2; PMID 23109849
- PPARGC1A (PPARG coactivator 1 alpha): ExTRI2 (4 up, 0 down); PMID 16770010, 19374590, 31088855, 37237941
- CXCL8 (C-X-C motif chemokine ligand 8): ExTRI2; PMID 19384205
- IL6 (interleukin 6): ExTRI2; PMID 29678518
- E2F1 (E2F transcription factor 1): ExTRI2; PMID 31062473
- CCL2 (C-C motif chemokine ligand 2): ExTRI2; PMID 29678518
- COX4I1 (cytochrome c oxidase subunit 4I1): ExTRI2; PMID 24264057, 19439416
- SDHA (succinate dehydrogenase complex flavoprotein subunit A): ExTRI2; PMID 29367754
- PTGS1 (prostaglandin-endoperoxide synthase 1): ExTRI2 (5 up, 0 down); PMID 33174030, 22105178, 26182383, 18072287, 18048642
- ATP2A2 (ATPase sarcoplasmic/endoplasmic reticulum Ca2+ transporting 2): ExTRI2; PMID 21113058, 30353496
- SYPL1 (synaptophysin like 1): ExTRI2 (6 up, 0 down); PMID 31114891, 28745586, 21948790, 37298383, 20410300, 30807854
- BCL2L1 (BCL2 like 1): ExTRI2 (2 up, 0 down); PMID 22098591
- CCN2 (cellular communication network factor 2): ExTRI2; PMID 28438434
- FOXP3 (forkhead box P3): ExTRI2; PMID 31269437
- BGLAP (bone gamma-carboxyglutamate protein): ExTRI2 (2 up, 0 down); PMID 35947192
- TK1 (thymidine kinase 1): ExTRI2; PMID 31062473
- TP53 (tumor protein p53): ExTRI2; PMID 31062473, 27732955
- PISD (phosphatidylserine decarboxylase): ExTRI2 (2 up, 0 down); PMID 32093281
- TIGAR (TP53 induced glycolysis regulatory phosphatase): ExTRI2; PMID 31062473
- PPARD (peroxisome proliferator activated receptor delta): ExTRI2 (2 up, 0 down); PMID 34823421, 31088855
- DNM1L (dynamin 1L): ExTRI2; PMID 26247724
- POLRMT (RNA polymerase mitochondrial): ExTRI2 (2 up, 0 down); PMID 27903899, 24393772, 32635923, 21947009
- PCNA (proliferating cell nuclear antigen): ExTRI2; PMID 31062473

Repressed targets (20):
- AKT1 (AKT serine/threonine kinase 1): ExTRI2 (1 up, 1 down); PMID 35163779, 23274913
- ANXA2 (annexin A2): ExTRI2; PMID 36601865
- CAPN1 (calpain 1): ExTRI2; PMID 28800400
- CASP1 (caspase 1): ExTRI2 (0 up, 2 down); PMID 36932814
- CDKN1A (cyclin dependent kinase inhibitor 1A): ExTRI2; PMID 37679776
- HK2 (hexokinase 2): ExTRI2; PMID 35163779
- IL1B (interleukin 1 beta): ExTRI2 (1 up, 2 down); PMID 36932814, 29678518
- IVNS1ABP (influenza virus NS1A binding protein): ExTRI2 (3 up, 1 down); PMID 33174030, 23109849
- MAPK14 (mitogen-activated protein kinase 14): ExTRI2; PMID 31430762
- MMP2 (matrix metallopeptidase 2): ExTRI2 (1 up, 1 down); PMID 25822152, 24002170
- MMP9 (matrix metallopeptidase 9): ExTRI2 (2 up, 2 down); PMID 28800400, 25822152, 24002170, 24137381
- NFATC3 (nuclear factor of activated T cells 3): ExTRI2; PMID 28800400
- NLRP3 (NLR family pyrin domain containing 3): ExTRI2 (1 up, 2 down); PMID 36932814, 37624173
- NRF1 (nuclear respiratory factor 1): ExTRI2 (1 up, 1 down); PMID 24875355, 11457459
- PPIF (peptidylprolyl isomerase F): ExTRI2; PMID 26374844
- RNF213 (ring finger protein 213): ExTRI2 (0 up, 2 down); PMID 32342250
- SLC2A4 (solute carrier family 2 member 4): ExTRI2; PMID 31088855
- TFAM (transcription factor A, mitochondrial): NTNU Curated; PMID 24875355
- TLR4 (toll like receptor 4): ExTRI2; PMID 31430762
- ZMAT3 (zinc finger matrin-type 3): ExTRI2; PMID 37679776

Targets with no sign in the literature, given a positive sign by the database's default rules (8):
- AGER (advanced glycosylation end-product specific receptor): ExTRI2; PMID 29872558
- PPARGC1B (PPARG coactivator 1 beta): ExTRI2; PMID 28709643
- CD36 (CD36 molecule (CD36 blood group)): ExTRI2; PMID 16770010
- AVPR2 (arginine vasopressin receptor 2): ExTRI2; PMID 22105178, 18048642
- BIRC5 (baculoviral IAP repeat containing 5): ExTRI2, NTNU Curated; PMID 21453679
- LONP1 (lon peptidase 1, mitochondrial): ExTRI2; PMID 27166683
- NOS2 (nitric oxide synthase 2): ExTRI2; PMID 24605775
- ACADM (acyl-CoA dehydrogenase medium chain): ExTRI2, GEREDB; PMID 16770010
